# Cefixime
KEGG compound C06881

[Properties]
Formula: C16H15N5O7S2
Exact mass: 453.0413
Mol weight: 453.45

[Comment]
Same as: D00258

[Cross-references]
CAS: 79350-37-1
PubChem: 9098
PDB-CCD: C04[PDBj]
NIKKAJI: J22.201A
